PSMA5 (Homo sapiens): relations recorded in Comparative Toxicogenomics Database
Pathway Commons computed the links between genes from records about chemicals. Many just mean that two genes share a chemical or a treatment in the cited papers.

PSMA5 has its expression controlled by NOG [PMID 27188386].
PSMA5 has its state changed by ABCB1 [PMID 25728017, 28903495]; ALAD [PMID 16341691, 19515364, 20510440, 28903495, 30025905, 30081045]; ALDH2 [PMID 28212632, 28903495]; AQP7 [PMID 11972053, 32406909]; AQP9 [PMID 11972053, 19341753, 32406909]; AS3MT [PMID 28537708, 32406909]; BACH1 [PMID 28903495, 36096218]; CTSL [PMID 23968587, 32406909]; GCLM [PMID 25728017, 28903495]; GSTO1 [PMID 16930657, 32406909]; GSTT1 [PMID 25728017, 28903495]; HECTD4 [PMID 28212632, 28903495]; MT2A [PMID 22005883, 28903495]; MYL2 [PMID 28212632, 28903495]; PNP [PMID 12928150, 19248796, 32406909]; SLC11A2 [PMID 25483413, 28903495]; SLC4A7 [PMID 17687451, 28903495]; SLCO1B1 [PMID 16479312, 32406909]; STIM1 [PMID 24953315, 28903495]; TRPC1 [PMID 24953315, 28903495]; VDR [PMID 19515364, 20692022, 23433214, 28903495].
PSMA5 is affected by 1-chloro-2,4-dinitrobenzene [PMID 17374397]; 2-amino-14,16-dimethyloctadecan-3-ol [PMID 32044396]; 4-(ethoxymethylene)-2-phenyloxazol-5-one [PMID 17374397]; Arsenic Trioxide [PMID 19364129]; Bisphenol B [PMID 34186270]; Delta(9)-tetrahydrocannabinol [PMID 29691375]; FR900359 [PMID 37730182]; Lactic Acid [PMID 30851411]; N-benzyloxycarbonyl-L-leucyl-L-leucyl-L-leucinal [PMID 15525353, 31806706]; Salinomycin [PMID 19682730]; acrolein [PMID 32699268, 32845096]; aflatoxin B1 [PMID 27153756]; alpha-pinene [PMID 32699268]; aristolochic acid A [PMID 33212167]; arsenite(3-) [PMID 32406909]; atrazine [PMID 22378314]; beauvericin [PMID 32407736]; bisphenol A [PMID 29275510, 34186270]; bisphenol F [PMID 34186270]; cadmium dichloride [PMID 18261755]; caffeine [PMID 31195006, 35688186]; chloropicrin [PMID 26352163]; coumarin [PMID 35688186]; cyclophosphamide [PMID 17475930]; cyclosporin A [PMID 20106945].
PSMA5 is affected by dicrotophos [PMID 28302478]; diuron [PMID 35967413]; dorsomorphin [PMID 27188386]; doxorubicin [PMID 17346995]; enniatin [PMID 32407736]; isotretinoin [PMID 20436886]; ivermectin [PMID 32959892]; lead(0) [PMID 28903495]; nickel atom [PMID 23195993]; nickel sulfate [PMID 17374397]; ozone [PMID 32699268, 32845096]; p-chloromercuribenzoic acid [PMID 26272509, 27188386]; polycyclic arene [PMID 22579512]; urethane [PMID 28818685]; valproic acid [PMID 17292431, 21318169, 23179753, 25979313, 27188386, 29154799]; volatile organic compound [PMID 32699268]; vorinostat [PMID 27188386].
PSMA5 is in a complex with G3BP1.